Candidate Homo sapiens genes, from OCR of the figure and alias matching: AGT, LIFR, LEPR, SAG, EDA, EDAR, PRL, TPO, MPL

Caption: KEGG metabolic pathway map showing significantly differentially expressed genes within the cytokine–cytokine receptor interaction pathway for hindgut control versus UCS. Red coloured genes are downregulated and purple coloured genes upregulated. All DE genes were downregulated in this pathway.
Paper: Mid and hindgut transcriptome profiling analysis of Atlantic salmon (Salmon salar) under unpredictable chronic stress. Signe Dille Løvmo, et al. R Soc Open Sci. 2020 Feb;7(2):191480. PMC7062075, F5
Pathway figure: KEGG metabolic pathway map showing significantly differentially expressed genes within the cytokine–cytokine receptor interaction pathway for hindgut control versus UCS
